ArgR regulon
Prosthecochloris aestuarii DSM 271, RegPrecise 3

Biological process: Arginine biosynthesis
Effector: Arginine
Regulator family: ArgR
Regulator locus tag: Paes_1072
Regulog: ArgR - Chlorobiales
Regulator type: Transcription factor
Regulation mode: repressor (activator)
Size: 7 genes in 2 operons
Method: comparative genomics reconstruction; positions are relative to the first gene's start codon

Regulated operons:
- argC-argJ-argB-argF-argR-argG. Sites: TGCATAAATATTCA at -130 (score 5.1); TGGATATTAATTCT at -63 (score 4.4). Genes: argC (Paes_1076): N-acetyl-gamma-glutamyl-phosphate reductase (EC 1.2.1.38); argJ (Paes_1075): Glutamate N-acetyltransferase (EC 2.3.1.35) / N-acetylglutamate synthase (EC 2.3.1.1); argB (Paes_1074): Acetylglutamate kinase (EC 2.7.2.8); argF (Paes_1073): Ornithine carbamoyltransferase (EC 2.1.3.3); argR (Paes_1072): Arginine metabolism transcriptional regulator ArgR, ArgR family; argG (Paes_1071): Argininosuccinate synthase (EC 6.3.4.5).
- argH. Site: TGAAGAAATAAGCA at -287 (score 4.1). Genes: argH (Paes_1047): Argininosuccinate lyase (EC 4.3.2.1).
